MNXR97258: Stearoyl-CoA desaturase (delta-6 desaturase)

Reaction: Linoleoyl-ACP (n-C18 2ACP) + 2 a reduced ferredoxin [iron-sulfur] cluster + O2 = G-linolenoilACP + 2 an oxidized ferredoxin [iron-sulfur] cluster + 2 H2O
Not balanced or not checked.
Compounds:
- Linoleoyl-ACP (n-C18 2ACP) (MNXM146580; biggM:octe_9_12_ACP)
- a reduced ferredoxin [iron-sulfur] cluster (MNXM169; metacycM:Reduced-ferredoxins), Fe2S2*8, charge 1, SMILES [*][*][Fe+2]1([*][*])[S-2][Fe+3]([*][*])([*][*])[S-2]1
- O2 (MNXM735438; chebi:15379), O2, charge 0, SMILES O=O
- G-linolenoilACP (MNXM147472; biggM:octe_6_9_12_ACP)
- an oxidized ferredoxin [iron-sulfur] cluster (MNXM178; metacycM:Oxidized-ferredoxins), Fe2S2*8, charge 2, SMILES [*][*][Fe+3]1([*][*])[S-2][Fe+3]([*][*])([*][*])[S-2]1
- H2O (WATER; mnx:WATER), H2O, charge 0, SMILES [H]O[H]

The same reaction in each source database:
- BiGG DES_6B (Stearoyl-CoA desaturase (delta-6 desaturase)): 2 H2O H2O + G-linolenoilACP + 2 Oxidized ferredoxin = 2 H+ + O2 O2 + 2 Reduced ferredoxin + Linoleoyl-ACP (n-C18 2ACP)
